OMA1: pathway-derived functional interactions
Reactome functional interaction network. Organism: Homo sapiens.

OMA1 acts on [catalysis, same complex, shared input] YME1L1.
OMA1 acts on [catalysis] DELE1, OPA1.
OMA1 is acted on by [expression control] CTCF.
OMA1 is inhibited by (-) [inhibition] PHB2, STOML2.